RHEA:21020: chorismate synthase (part 3 of 3)

Enzyme classification: EC 4.2.3.5, chorismate synthase
Equation: 5-O-(1-carboxyvinyl)-3-phosphoshikimate = chorismate + phosphate
Left side:
- 5-O-(1-carboxyvinyl)-3-phosphoshikimate [5-O-(1-carboxylatovinyl)-3-phosphonatoshikimate]: CHEBI:57701; formula C10H9O10P, charge -4; SMILES C=C(O[C@@H]1CC(C(=O)[O-])=C[C@@H](OP(=O)([O-])[O-])[C@H]1O)C(=O)[O-]
Right side:
- chorismate [chorismate(2−)]: CHEBI:29748; formula C10H8O6, charge -2; SMILES C=C(O[C@@H]1C=C(C(=O)[O-])C=C[C@H]1O)C(=O)[O-]
- phosphate [hydrogenphosphate]: CHEBI:43474; formula HO4P, charge -2; SMILES O=P([O-])([O-])O
Reaction SMILES (left to right): C=C(O[C@@H]1CC(C(=O)[O-])=C[C@@H](OP(=O)([O-])[O-])[C@H]1O)C(=O)[O-]>>C=C(O[C@@H]1C=C(C(=O)[O-])C=C[C@H]1O)C(=O)[O-].O=P([O-])([O-])O
Status: approved, chemically balanced.
Gene Ontology function: GO:0004107 chorismate synthase activity
Cross-references: EcoCyc CHORISMATE-SYNTHASE-RXN; MetaCyc CHORISMATE-SYNTHASE-RXN; KEGG R01714

- Pseudoalteromonas atlantica (strain T6c / ATCC BAA-1087): aroC, Chorismate synthase (Q15VM5; by sequence model)
- Pseudoalteromonas translucida (strain TAC 125): aroC, Chorismate synthase (Q3IJ50; by sequence model)
- Pseudomonas aeruginosa (strain ATCC 15692 / DSM 22644 / CIP 104116 / JCM 14847 / LMG 12228 / 1C / PRS 101 / PAO1): aroC, Chorismate synthase (Q9I344; by sequence model)
- Pseudomonas aeruginosa (strain LESB58): aroC, Chorismate synthase (B7UV40; by sequence model)
- Pseudomonas aeruginosa (strain UCBPP-PA14): aroC, Chorismate synthase (Q02KH1; by sequence model)
- Pseudomonas entomophila (strain DSM 28517 / CCUG 61470 / CECT 7985 / L48): aroC, Chorismate synthase (Q1ID65; by sequence model)
- Pseudomonas fluorescens (strain ATCC BAA-477 / NRRL B-23932 / Pf-5): aroC, Chorismate synthase (Q4K8J3; by sequence model)
- Pseudomonas fluorescens (strain Pf0-1): aroC, Chorismate synthase (Q3KFJ1; by sequence model)
- Pseudomonas fluorescens (strain SBW25): aroC, Chorismate synthase (C3K084; by sequence model)
- Pseudomonas paraeruginosa (strain DSM 24068 / PA7) (Pseudomonas aeruginosa (strain PA7)): aroC, Chorismate synthase (A6V7B0; by sequence model)
- Pseudomonas putida (strain ATCC 47054 / DSM 6125 / CFBP 8728 / NCIMB 11950 / KT2440): aroC, Chorismate synthase (Q88LU7; by sequence model)
- Pseudomonas putida (strain ATCC 700007 / DSM 6899 / JCM 31910 / BCRC 17059 / LMG 24140 / F1): aroC, Chorismate synthase (A5W794; by sequence model)
- Pseudomonas putida (strain GB-1): aroC, Chorismate synthase (B0KUL0; by sequence model)
- Pseudomonas putida (strain W619): aroC, Chorismate synthase (B1J4S1; by sequence model)
- Pseudomonas savastanoi pv. phaseolicola (strain 1448A / Race 6) (Pseudomonas syringae pv. phaseolicola (strain 1448A / Race 6)): aroC, Chorismate synthase (Q48KN0; by sequence model)
- Pseudomonas syringae pv. syringae (strain B728a): aroC, Chorismate synthase (Q4ZVC2; by sequence model)
- Pseudomonas syringae pv. tomato (strain ATCC BAA-871 / DC3000): aroC, Chorismate synthase (Q884P5; by sequence model)
- Psychrobacter arcticus (strain DSM 17307 / VKM B-2377 / 273-4): aroC, Chorismate synthase (Q4FRQ5; by sequence model)
- Psychrobacter cryohalolentis (strain ATCC BAA-1226 / DSM 17306 / VKM B-2378 / K5): aroC, Chorismate synthase (Q1QA91; by sequence model)
- Psychrobacter sp. (strain PRwf-1): aroC, Chorismate synthase (A5WDY8; by sequence model)
- Psychromonas ingrahamii (strain DSM 17664 / CCUG 51855 / 37): aroC, Chorismate synthase (A1STP2; by sequence model)
- Pyrobaculum aerophilum (strain ATCC 51768 / DSM 7523 / JCM 9630 / CIP 104966 / NBRC 100827 / IM2): aroC, Chorismate synthase (Q8ZW90; by sequence model)
- Pyrobaculum arsenaticum (strain DSM 13514 / JCM 11321 / PZ6): aroC, Chorismate synthase (A4WMP8; by sequence model)
- Pyrobaculum calidifontis (strain DSM 21063 / JCM 11548 / VA1): aroC, Chorismate synthase (A3MUI8; by sequence model)
- Pyrobaculum islandicum (strain DSM 4184 / JCM 9189 / GEO3): aroC, Chorismate synthase (A1RVD1; by sequence model)
- Pyrobaculum neutrophilum (strain DSM 2338 / JCM 9278 / NBRC 100436 / V24Sta) (Thermoproteus neutrophilus): aroC, Chorismate synthase (B1YD56; by sequence model)
- Pyrococcus abyssi (strain GE5 / Orsay): aroC, Chorismate synthase (Q9V1H0; by sequence model)
- Ralstonia nicotianae (strain ATCC BAA-1114 / GMI1000) (Ralstonia solanacearum): aroC, Chorismate synthase (Q8XZ40; by sequence model)
- Ralstonia pickettii (strain 12J): aroC, Chorismate synthase (B2UGK8; by sequence model)
- Rhizobium etli (strain ATCC 51251 / DSM 11541 / JCM 21823 / NBRC 15573 / CFN 42): aroC, Chorismate synthase (Q2KBP0; by sequence model)
- Rhizobium etli (strain CIAT 652): aroC, Chorismate synthase (B3PS94; by sequence model)
- Rhizobium johnstonii (strain DSM 114642 / LMG 32736 / 3841) (Rhizobium leguminosarum bv. viciae): aroC, Chorismate synthase (Q1MKK1; by sequence model)
- Rhizobium leguminosarum bv. trifolii (strain WSM2304): aroC, Chorismate synthase (B5ZST4; by sequence model)
- Rhizobium meliloti (strain 1021) (Ensifer meliloti) (Sinorhizobium meliloti): aroC, Chorismate synthase (Q92RH3; by sequence model)
- Rhizorhabdus wittichii (strain DSM 6014 / CCUG 31198 / JCM 15750 / NBRC 105917 / EY 4224 / RW1) (Sphingomonas wittichii): aroC, Chorismate synthase (A5VFP1; by sequence model)
- Rhodococcus jostii (strain RHA1): aroC, Chorismate synthase (Q0S0N2; by sequence model)
- Rhodococcus opacus (strain B4): aroC, Chorismate synthase (C1B4H9; by sequence model)
- Rhodopirellula baltica (strain DSM 10527 / NCIMB 13988 / SH1): aroC, Chorismate synthase (Q7UPN5; by sequence model)
- Rhodopseudomonas palustris (strain ATCC BAA-98 / CGA009): aroC, Chorismate synthase (Q6NAI4; by sequence model)
- Rhodopseudomonas palustris (strain BisA53): aroC, Chorismate synthase (Q07HS5; by sequence model)
- Rhodopseudomonas palustris (strain BisB18): aroC, Chorismate synthase (Q21A81; by sequence model)
- Rhodopseudomonas palustris (strain BisB5): aroC, Chorismate synthase (Q13BI7; by sequence model)
- Rhodopseudomonas palustris (strain HaA2): aroC, Chorismate synthase (Q2J0T8; by sequence model)
- Rhodopseudomonas palustris (strain TIE-1): aroC, Chorismate synthase (B3QIL0; by sequence model)
- Rhodospirillum centenum (strain ATCC 51521 / SW): aroC, Chorismate synthase (B6IRC6; by sequence model)
- Rhodospirillum rubrum (strain ATCC 11170 / ATH 1.1.1 / DSM 467 / LMG 4362 / NCIMB 8255 / S1): aroC, Chorismate synthase (Q2RR25; by sequence model)
- Rippkaea orientalis (strain PCC 8801 / RF-1) (Cyanothece sp. (strain PCC 8801)): aroC, Chorismate synthase (B7JVZ9; by sequence model)
- Roseiflexus castenholzii (strain DSM 13941 / HLO8): aroC, Chorismate synthase (A7NQM2; by sequence model)
- Roseiflexus sp. (strain RS-1): aroC, Chorismate synthase (A5UUN7; by sequence model)
- Roseobacter denitrificans (strain ATCC 33942 / OCh 114) (Erythrobacter sp. (strain OCh 114)) (Roseobacter denitrificans): aroC, Chorismate synthase (Q16CN2; by sequence model)
- Rubrobacter xylanophilus (strain DSM 9941 / JCM 11954 / NBRC 16129 / PRD-1): aroC, Chorismate synthase (Q1AW05; by sequence model)
- Ruegeria pomeroyi (strain ATCC 700808 / DSM 15171 / DSS-3) (Silicibacter pomeroyi): aroC, Chorismate synthase (Q5LX60; by sequence model)
- Ruegeria sp. (strain TM1040) (Silicibacter sp.): aroC, Chorismate synthase (Q1GCR5; by sequence model)
- Ruthia magnifica subsp. Calyptogena magnifica: aroC, Chorismate synthase (A1AW83; by sequence model)
- Saccharolobus islandicus (strain L.S.2.15 / Lassen #1) (Sulfolobus islandicus): aroC, Chorismate synthase (C3MRB7; by sequence model)
- Saccharolobus islandicus (strain M.14.25 / Kamchatka #1) (Sulfolobus islandicus): aroC, Chorismate synthase (C3MXK6; by sequence model)
- Saccharolobus islandicus (strain M.16.27) (Sulfolobus islandicus): aroC, Chorismate synthase (C3MZF2; by sequence model)
- Saccharolobus islandicus (strain M.16.4 / Kamchatka #3) (Sulfolobus islandicus): aroC, Chorismate synthase (C4KIN2; by sequence model)
- Saccharolobus islandicus (strain Y.G.57.14 / Yellowstone #1) (Sulfolobus islandicus): aroC, Chorismate synthase (C3N7H4; by sequence model)
- Saccharolobus islandicus (strain Y.N.15.51 / Yellowstone #2) (Sulfolobus islandicus): aroC, Chorismate synthase (C3NG02; by sequence model)
- Saccharolobus solfataricus (strain ATCC 35092 / DSM 1617 / JCM 11322 / P2) (Sulfolobus solfataricus): aroC, Chorismate synthase (Q980I7; by sequence model)
- Saccharophagus degradans (strain 2-40 / ATCC 43961 / DSM 17024): aroC, Chorismate synthase (Q21IX8; by sequence model)
- Saccharopolyspora erythraea (strain ATCC 11635 / DSM 40517 / JCM 4748 / NBRC 13426 / NCIMB 8594 / NRRL 2338): aroC, Chorismate synthase (A4FBE6; by sequence model)
- Salinibacter ruber (strain DSM 13855 / M31): aroC, Chorismate synthase (Q2S0W2; by sequence model)
- Salinispora tropica (strain ATCC BAA-916 / DSM 44818 / JCM 13857 / NBRC 105044 / CNB-440): aroC, Chorismate synthase (A4X607; by sequence model)
- Salmonella agona (strain SL483): aroC, Chorismate synthase (B5EZR6; by sequence model)
- Salmonella arizonae (strain ATCC BAA-731 / CDC346-86 / RSK2980): aroC, Chorismate synthase (A9MJ42; by sequence model)
- Salmonella choleraesuis (strain SC-B67): aroC, Chorismate synthase (Q57LX0; by sequence model)
- Salmonella dublin (strain CT_02021853): aroC, Chorismate synthase (B5FPM7; by sequence model)
- Salmonella enteritidis PT4 (strain P125109): aroC, Chorismate synthase (B5R3R5; by sequence model)
- Salmonella gallinarum (strain 287/91 / NCTC 13346): aroC, Chorismate synthase (B5RCK9; by sequence model)
- Salmonella heidelberg (strain SL476): aroC, Chorismate synthase (B4TCA5; by sequence model)
- Salmonella newport (strain SL254): aroC, Chorismate synthase (B4SZQ7; by sequence model)
- Salmonella paratyphi A (strain AKU_12601): aroC, Chorismate synthase (B5BBA5; by sequence model)
- Salmonella paratyphi A (strain ATCC 9150 / SARB42): aroC, Chorismate synthase (Q5PCX2; by sequence model)
- Salmonella paratyphi B (strain ATCC BAA-1250 / SPB7): aroC, Chorismate synthase (A9N460; by sequence model)
- Salmonella schwarzengrund (strain CVM19633): aroC, Chorismate synthase (B4TQB9; by sequence model)
- Salmonella typhi: aroC, Chorismate synthase (P16280; by sequence model)
- Salmonella typhimurium (strain LT2 / SGSC1412 / ATCC 700720): aroC, Chorismate synthase (P58729; by sequence model)
- Schizosaccharomyces pombe (strain 972 / ATCC 24843) (Fission yeast): SPCC1223.14, Chorismate synthase (O74413)
- Serratia proteamaculans (strain 568): aroC, Chorismate synthase (A8GH82; by sequence model)
- Shewanella amazonensis (strain ATCC BAA-1098 / SB2B): aroC, Chorismate synthase (A1S7K8; by sequence model)
- Shewanella baltica (strain OS155 / ATCC BAA-1091): aroC, Chorismate synthase (A3D676; by sequence model)
- Shewanella baltica (strain OS185): aroC, Chorismate synthase (A6WQ14; by sequence model)
- Shewanella baltica (strain OS195): aroC, Chorismate synthase (A9KTV7; by sequence model)
- Shewanella baltica (strain OS223): aroC, Chorismate synthase (B8EEA7; by sequence model)
- Shewanella denitrificans (strain OS217 / ATCC BAA-1090 / DSM 15013): aroC, Chorismate synthase (Q12P04; by sequence model)
- Shewanella frigidimarina (strain NCIMB 400): aroC, Chorismate synthase (Q07ZQ7; by sequence model)
- Shewanella loihica (strain ATCC BAA-1088 / PV-4): aroC, Chorismate synthase (A3QFN4; by sequence model)
- Shewanella putrefaciens (strain CN-32 / ATCC BAA-453): aroC, Chorismate synthase (A4Y889; by sequence model)
- Shewanella sediminis (strain HAW-EB3): aroC, Chorismate synthase (A8FTS6; by sequence model)
- Shewanella sp. (strain ANA-3): aroC, Chorismate synthase (A0KV84; by sequence model)
- Shewanella sp. (strain MR-4): aroC, Chorismate synthase (Q0HKC3; by sequence model)
- Shewanella sp. (strain MR-7): aroC, Chorismate synthase (Q0HWM5; by sequence model)
- Shewanella sp. (strain W3-18-1): aroC, Chorismate synthase (A1RIA0; by sequence model)
- Shewanella woodyi (strain ATCC 51908 / MS32): aroC, Chorismate synthase (B1KKS1; by sequence model)
- Shigella boydii serotype 18 (strain CDC 3083-94 / BS512): aroC, Chorismate synthase (B2TWB1; by sequence model)
- Shigella boydii serotype 4 (strain Sb227): aroC, Chorismate synthase (Q31YC9; by sequence model)
- Shigella dysenteriae serotype 1 (strain Sd197): aroC, Chorismate synthase (Q32DK8; by sequence model)
- Shigella flexneri: aroC, Chorismate synthase (Q83QQ5; by sequence model)
- Shigella flexneri serotype 5b (strain 8401): aroC, Chorismate synthase (Q0T2F6; by sequence model)
- Shigella sonnei (strain Ss046): aroC, Chorismate synthase (Q3YZN2; by sequence model)
- Shouchella clausii (strain KSM-K16) (Alkalihalobacillus clausii): aroC, Chorismate synthase (Q5WGS8; by sequence model)
- Sinorhizobium fredii (strain NBRC 101917 / NGR234): aroC, Chorismate synthase (C3MHI8; by sequence model)
- Sinorhizobium medicae (strain WSM419) (Ensifer medicae): aroC, Chorismate synthase (A6U6U1; by sequence model)
- Sodalis glossinidius (strain morsitans): aroC, Chorismate synthase (Q2NSH3; by sequence model)
- Solanum lycopersicum (Tomato) (Lycopersicon esculentum): CS1, Chorismate synthase 1, chloroplastic (Q42884); CS2, Chorismate synthase 2, chloroplastic (Q42885)
- Solibacter usitatus (strain Ellin6076): aroC, Chorismate synthase (Q023V7; by sequence model)
- Sphingopyxis alaskensis (strain DSM 13593 / LMG 18877 / RB2256) (Sphingomonas alaskensis): aroC, Chorismate synthase (Q1GVE2; by sequence model)
- Staphylococcus aureus (strain COL): aroC, Chorismate synthase (Q5HFV7; by sequence model)
- Staphylococcus aureus (strain JH1): aroC, Chorismate synthase (A6U1T5; by sequence model)
- Staphylococcus aureus (strain JH9): aroC, Chorismate synthase (A5ISZ6; by sequence model)
- Staphylococcus aureus (strain MRSA252): aroC, Chorismate synthase (Q6GGU3; by sequence model)
- Staphylococcus aureus (strain MSSA476): aroC, Chorismate synthase (Q6G996; by sequence model)
- Staphylococcus aureus (strain MW2): aroC, Chorismate synthase (Q8NWN3; by sequence model)
- Staphylococcus aureus (strain Mu3 / ATCC 700698): aroC, Chorismate synthase (A7X2G8; by sequence model)
- Staphylococcus aureus (strain Mu50 / ATCC 700699): aroC, Chorismate synthase (P63613; by sequence model)
- Staphylococcus aureus (strain N315): aroC, Chorismate synthase (P63614; by sequence model)
- Staphylococcus aureus (strain NCTC 8325 / PS 47): aroC, Chorismate synthase (Q2FYG9; by sequence model)
- Staphylococcus aureus (strain Newman): aroC, Chorismate synthase (A6QH17; by sequence model)
- Staphylococcus aureus (strain USA300 / TCH1516): aroC, Chorismate synthase (A8Z446; by sequence model)
- Staphylococcus aureus (strain USA300): aroC, Chorismate synthase (Q2FGX4; by sequence model)
- Staphylococcus aureus (strain bovine RF122 / ET3-1): aroC, Chorismate synthase (Q2YY88; by sequence model)
- Staphylococcus carnosus (strain TM300): aroC, Chorismate synthase (B9DNV2; by sequence model)
- Staphylococcus epidermidis (strain ATCC 12228 / FDA PCI 1200): aroC, Chorismate synthase (Q8CP67; by sequence model)
- Staphylococcus epidermidis (strain ATCC 35984 / DSM 28319 / BCRC 17069 / CCUG 31568 / BM 3577 / RP62A): aroC, Chorismate synthase (Q5HP77; by sequence model)
- Staphylococcus haemolyticus (strain JCSC1435): aroC, Chorismate synthase (Q4L6H0; by sequence model)
- Staphylococcus saprophyticus subsp. saprophyticus (strain ATCC 15305 / DSM 20229 / NCIMB 8711 / NCTC 7292 / S-41): aroC, Chorismate synthase (Q49XS2; by sequence model)
- Stenotrophomonas maltophilia (strain K279a): aroC, Chorismate synthase (B2FP01; by sequence model)
- Stenotrophomonas maltophilia (strain R551-3): aroC, Chorismate synthase (B4SQW1; by sequence model)
- Streptococcus agalactiae serotype III (strain NEM316): aroC, Chorismate synthase (Q8E4F4; by sequence model)
- Streptococcus agalactiae serotype Ia (strain ATCC 27591 / A909 / CDC SS700): aroC, Chorismate synthase (Q3K0D5; by sequence model)
- Streptococcus agalactiae serotype V (strain ATCC BAA-611 / 2603 V/R): aroC, Chorismate synthase (Q8DYU6; by sequence model)
- Streptococcus equi subsp. equi (strain 4047): aroC, Chorismate synthase (C0M8T9; by sequence model)
- Streptococcus equi subsp. zooepidemicus (strain H70): aroC, Chorismate synthase (C0MGL3; by sequence model)
- Streptococcus equi subsp. zooepidemicus (strain MGCS10565): aroC, Chorismate synthase (B4U2K7; by sequence model)
- Streptococcus mutans serotype c (strain ATCC 700610 / UA159): aroC, Chorismate synthase (Q8DUW1; by sequence model)
- Streptococcus pneumoniae (strain 70585): aroC, Chorismate synthase (C1C7X5; by sequence model)
- Streptococcus pneumoniae (strain ATCC 700669 / Spain 23F-1): aroC, Chorismate synthase (B8ZKM3; by sequence model)
- Streptococcus pneumoniae (strain ATCC BAA-255 / R6): aroC, Chorismate synthase (P0A2Y7; by sequence model)
- Streptococcus pneumoniae (strain CGSP14): aroC, Chorismate synthase (B2IQJ2; by sequence model)
- Streptococcus pneumoniae (strain Hungary19A-6): aroC, Chorismate synthase (B1ICH5; by sequence model)
- Streptococcus pneumoniae (strain JJA): aroC, Chorismate synthase (C1CEW3; by sequence model)
- Streptococcus pneumoniae (strain P1031): aroC, Chorismate synthase (C1CL83; by sequence model)
- Streptococcus pneumoniae (strain Taiwan19F-14): aroC, Chorismate synthase (C1CQY1; by sequence model)
- Streptococcus pneumoniae serotype 19F (strain G54): aroC, Chorismate synthase (B5E5N2; by sequence model)
- Streptococcus pneumoniae serotype 2 (strain D39 / NCTC 7466): aroC, Chorismate synthase (Q04JX3; by sequence model)
- Streptococcus pneumoniae serotype 4 (strain ATCC BAA-334 / TIGR4): aroC, Chorismate synthase (P0A2Y6; by sequence model)
- Streptococcus pyogenes serotype M1: aroC, Chorismate synthase (Q9A0E4; by sequence model)
- Streptococcus pyogenes serotype M12 (strain MGAS2096): aroC, Chorismate synthase (Q1JCG6; by sequence model)
- Streptococcus pyogenes serotype M12 (strain MGAS9429): aroC, Chorismate synthase (Q1JME4; by sequence model)
- Streptococcus pyogenes serotype M18 (strain MGAS8232): aroC, Chorismate synthase (Q8P1H5; by sequence model)
- Streptococcus pyogenes serotype M2 (strain MGAS10270): aroC, Chorismate synthase (Q1JHJ1; by sequence model)
- Streptococcus pyogenes serotype M28 (strain MGAS6180): aroC, Chorismate synthase (Q48U88; by sequence model)
- Streptococcus pyogenes serotype M3 (strain ATCC BAA-595 / MGAS315): aroC, Chorismate synthase (P0CZ78; by sequence model)
- Streptococcus pyogenes serotype M3 (strain SSI-1): aroC, Chorismate synthase (P0CZ79; by sequence model)
- Streptococcus pyogenes serotype M4 (strain MGAS10750): aroC, Chorismate synthase (Q1J7B2; by sequence model)
- Streptococcus pyogenes serotype M49 (strain NZ131): aroC, Chorismate synthase (B5XKU4; by sequence model)
- Streptococcus pyogenes serotype M5 (strain Manfredo): aroC, Chorismate synthase (A2RF78; by sequence model)
- Streptococcus pyogenes serotype M6 (strain ATCC BAA-946 / MGAS10394): aroC, Chorismate synthase (Q5XCT6; by sequence model)
- Streptococcus sanguinis (strain SK36): aroC, Chorismate synthase (A3CNV6; by sequence model)
- Streptococcus suis (strain 05ZYH33): aroC, Chorismate synthase (A4VVT9; by sequence model)
- Streptococcus suis (strain 98HAH33): aroC, Chorismate synthase (A4W246; by sequence model)
- Streptococcus thermophilus (strain ATCC BAA-250 / LMG 18311): aroC, Chorismate synthase (Q5M555; by sequence model)
- Streptococcus thermophilus (strain ATCC BAA-491 / LMD-9): aroC, Chorismate synthase (Q03LH3; by sequence model)
- Streptococcus thermophilus (strain CNRZ 1066): aroC, Chorismate synthase (Q5M0L9; by sequence model)
- Streptococcus uberis (strain ATCC BAA-854 / 0140J): aroC, Chorismate synthase (B9DU46; by sequence model)
- Streptomyces avermitilis (strain ATCC 31267 / DSM 46492 / JCM 5070 / NBRC 14893 / NCIMB 12804 / NRRL 8165 / MA-4680): aroC, Chorismate synthase (Q827S0; by sequence model)
- Streptomyces coelicolor (strain ATCC BAA-471 / A3(2) / M145): aroC, Chorismate synthase (Q9KXQ4; by sequence model)
- Stutzerimonas stutzeri (strain A1501) (Pseudomonas stutzeri): aroC, Chorismate synthase (A4VM84; by sequence model)
- Sulfolobus acidocaldarius (strain ATCC 33909 / DSM 639 / JCM 8929 / NBRC 15157 / NCIMB 11770): aroC, Chorismate synthase (Q4JC74; by sequence model)
- Sulfurihydrogenibium sp. (strain YO3AOP1): aroC, Chorismate synthase (B2V7C0; by sequence model)
- Sulfurimonas denitrificans (strain ATCC 33889 / DSM 1251) (Thiomicrospira denitrificans (strain ATCC 33889 / DSM 1251)): aroC, Chorismate synthase (Q30NY4; by sequence model)
- Sulfurisphaera tokodaii (strain DSM 16993 / JCM 10545 / NBRC 100140 / 7) (Sulfolobus tokodaii): aroC, Chorismate synthase (Q96Y94; by sequence model)
- Sulfurovum sp. (strain NBC37-1): aroC, Chorismate synthase (A6QCJ1; by sequence model)
- Symbiobacterium thermophilum (strain DSM 24528 / JCM 14929 / IAM 14863 / T): aroC, Chorismate synthase (Q67N08; by sequence model)
- Synechococcus elongatus (strain ATCC 33912 / PCC 7942 / FACHB-805) (Anacystis nidulans R2): aroC, Chorismate synthase (Q31RS5; by sequence model)
- Synechococcus sp. (strain ATCC 27144 / PCC 6301 / SAUG 1402/1) (Anacystis nidulans): aroC, Chorismate synthase (Q5N2I0; by sequence model)
- Synechococcus sp. (strain CC9311): aroC, Chorismate synthase (Q0ID82; by sequence model)
- Synechococcus sp. (strain CC9605): aroC, Chorismate synthase (Q3AMV2; by sequence model)
- Synechococcus sp. (strain CC9902): aroC, Chorismate synthase (Q3AUR6; by sequence model)
- Synechococcus sp. (strain JA-2-3B'a(2-13)) (Cyanobacteria bacterium Yellowstone B-Prime): aroC, Chorismate synthase (Q2JLD4; by sequence model)
- Synechococcus sp. (strain JA-3-3Ab) (Cyanobacteria bacterium Yellowstone A-Prime): aroC, Chorismate synthase (Q2JXD0; by sequence model)
- Synechococcus sp. (strain RCC307): aroC, Chorismate synthase (A5GW34; by sequence model)
- Synechococcus sp. (strain WH7803): aroC, Chorismate synthase (A5GIL9; by sequence model)
- Synechocystis sp. (strain ATCC 27184 / PCC 6803 / Kazusa): aroC, Chorismate synthase (P23353; by sequence model)
- Syntrophobacter fumaroxidans (strain DSM 10017 / MPOB): aroC, Chorismate synthase (A0LE92; by sequence model)
- Syntrophomonas wolfei subsp. wolfei (strain DSM 2245B / Goettingen): aroC, Chorismate synthase (Q0AZJ3; by sequence model)
- Syntrophotalea carbinolica (strain DSM 2380 / NBRC 103641 / GraBd1) (Pelobacter carbinolicus): aroC, Chorismate synthase (Q3A2N5; by sequence model)
- Syntrophus aciditrophicus (strain SB): aroC, Chorismate synthase (Q2LUC8; by sequence model)
- Teredinibacter turnerae (strain ATCC 39867 / T7901): aroC, Chorismate synthase (C5BL71; by sequence model)
- Thermoanaerobacter pseudethanolicus (strain ATCC 33223 / 39E) (Clostridium thermohydrosulfuricum): aroC, Chorismate synthase (B0K8B2; by sequence model)
- Thermoanaerobacter sp. (strain X514): aroC, Chorismate synthase (B0K3V6; by sequence model)
- Thermobifida fusca (strain YX): aroC, Chorismate synthase (Q47QY9; by sequence model)
- Thermococcus gammatolerans (strain DSM 15229 / JCM 11827 / EJ3): aroC, Chorismate synthase (C5A782; by sequence model)
- Thermococcus kodakarensis (strain ATCC BAA-918 / JCM 12380 / KOD1) (Pyrococcus kodakaraensis (strain KOD1)): aroC, Chorismate synthase (Q5JFT4; by sequence model)
- Thermoplasma acidophilum (strain ATCC 25905 / DSM 1728 / JCM 9062 / NBRC 15155 / AMRC-C165): aroC, Chorismate synthase (Q9HJY7; by sequence model)
- Thermoplasma volcanium (strain ATCC 51530 / DSM 4299 / JCM 9571 / NBRC 15438 / GSS1): aroC, Chorismate synthase (Q97AR9; by sequence model)
- Thermosynechococcus vestitus (strain NIES-2133 / IAM M-273 / BP-1): aroC, Chorismate synthase (Q8DLM1; by sequence model)
- Thermotoga maritima (strain ATCC 43589 / DSM 3109 / JCM 10099 / NBRC 100826 / MSB8): aroC, Chorismate synthase (Q9WYI2; by sequence model)
- Thermotoga sp. (strain RQ2): aroC, Chorismate synthase (B1L9E3; by sequence model)
- Thermus thermophilus (strain ATCC 27634 / DSM 579 / HB8): aroC, Chorismate synthase (Q5SII5; by sequence model)
- Thermus thermophilus (strain ATCC BAA-163 / DSM 7039 / HB27): aroC, Chorismate synthase (Q72IW3; by sequence model)
- Thiobacillus denitrificans (strain ATCC 25259 / T1): aroC, Chorismate synthase (Q3SL02; by sequence model)
- Tolumonas auensis (strain DSM 9187 / NBRC 110442 / TA 4): aroC, Chorismate synthase (C4L8D2; by sequence model)
- Toxoplasma gondii: AROC, Chorismate synthase (O02607; physiological direction left-to-right; by similarity)
- Treponema denticola (strain ATCC 35405 / DSM 14222 / CIP 103919 / JCM 8153 / KCTC 15104): aroC, Chorismate synthase (Q73NM0; by sequence model)
- Trichlorobacter lovleyi (strain ATCC BAA-1151 / DSM 17278 / SZ) (Geobacter lovleyi): aroC, Chorismate synthase (B3E9N0; by sequence model)
- Trichodesmium erythraeum (strain IMS101): aroC, Chorismate synthase (Q110N5; by sequence model)
- Trichormus variabilis (strain ATCC 29413 / PCC 7937) (Anabaena variabilis): aroC, Chorismate synthase (Q3MFM3; by sequence model)
- Tropheryma whipplei (strain TW08/27) (Whipple's bacillus): aroC, Chorismate synthase (Q83HU6; by sequence model)
- Tropheryma whipplei (strain Twist) (Whipple's bacillus): aroC, Chorismate synthase (Q83GD5; by sequence model)
- Variovorax paradoxus (strain S110): aroC, Chorismate synthase (C5CS25; by sequence model)
- Verminephrobacter eiseniae (strain EF01-2): aroC, Chorismate synthase (A1WL18; by sequence model)
- Verticillium dahliae (strain VdLs.17 / ATCC MYA-4575 / FGSC 10137) (Verticillium wilt): ARO2, Chorismate synthase ARO2 (G2XBQ9; physiological direction left-to-right; by similarity)
- Vesicomyosocius okutanii subsp. Calyptogena okutanii (strain HA): aroC, Chorismate synthase (A5CX05; by sequence model)
- Vibrio anguillarum (strain ATCC 68554 / 775) (Listonella anguillarum): aroC, Chorismate synthase (P39198; by sequence model)
- Vibrio campbellii (strain ATCC BAA-1116): aroC, Chorismate synthase (A7MS71; by sequence model)
- Vibrio cholerae serotype O1 (strain ATCC 39315 / El Tor Inaba N16961): aroC, Chorismate synthase (Q9KQ85; by sequence model)
- Vibrio cholerae serotype O1 (strain ATCC 39541 / Classical Ogawa 395 / O395): aroC, Chorismate synthase (A5F6F4; by sequence model)
- Vibrio cholerae serotype O1 (strain M66-2): aroC, Chorismate synthase (C3LP65; by sequence model)
- Vibrio parahaemolyticus serotype O3:K6 (strain RIMD 2210633): aroC, Chorismate synthase (Q87MM9; by sequence model)
- Vibrio vulnificus (strain CMCP6): aroC, Chorismate synthase (Q8DB42; by sequence model)
- Vibrio vulnificus (strain YJ016): aroC, Chorismate synthase (Q7MIT1; by sequence model)
- Wolinella succinogenes (strain ATCC 29543 / DSM 1740 / CCUG 13145 / JCM 31913 / LMG 7466 / NCTC 11488 / FDC 602W) (Vibrio succinogenes): aroC, Chorismate synthase (Q7M841; by sequence model)
- Xanthobacter versatilis: aroC, Chorismate synthase (A7IMW7; by sequence model)
- Xanthomonas campestris pv. campestris (strain 8004): aroC, Chorismate synthase (Q4UWE0; by sequence model)
- Xanthomonas campestris pv. campestris (strain ATCC 33913 / DSM 3586 / NCPPB 528 / LMG 568 / P 25): aroC, Chorismate synthase (Q8P7R0; by sequence model)
- Xanthomonas campestris pv. campestris (strain B100): aroC, Chorismate synthase (B0RR76; by sequence model)
- Xanthomonas citri pv. citri (strain 306): aroC, Chorismate synthase (Q8PJ20; by sequence model)
- Xanthomonas euvesicatoria pv. vesicatoria (strain 85-10) (Xanthomonas campestris pv. vesicatoria): aroC, Chorismate synthase (Q3BRK5; by sequence model)
- Xanthomonas oryzae pv. oryzae (strain KACC10331 / KXO85): aroC, Chorismate synthase (Q5GXQ6; by sequence model)
- Xanthomonas oryzae pv. oryzae (strain MAFF 311018): aroC, Chorismate synthase (Q2P0T3; by sequence model)
- Xanthomonas oryzae pv. oryzae (strain PXO99A): aroC, Chorismate synthase (B2SVP7; by sequence model)
- Xylella fastidiosa (strain 9a5c): aroC, Chorismate synthase (Q9PDL0; by sequence model)
- Xylella fastidiosa (strain M12): aroC, Chorismate synthase (B0U6K0; by sequence model)
- Xylella fastidiosa (strain M23): aroC, Chorismate synthase (B2I9I6; by sequence model)
- Xylella fastidiosa (strain Temecula1 / ATCC 700964): aroC, Chorismate synthase (Q87DS4; by sequence model)
- Yersinia enterocolitica serotype O:8 / biotype 1B (strain NCTC 13174 / 8081): aroC, Chorismate synthase (A1JK48; by sequence model)
- Yersinia pestis: aroC, Chorismate synthase (Q8ZD41; by sequence model)
- Yersinia pestis (strain Pestoides F): aroC, Chorismate synthase (A4TM78; by sequence model)
- Yersinia pestis bv. Antiqua (strain Angola): aroC, Chorismate synthase (A9R7W3; by sequence model)
- Yersinia pestis bv. Antiqua (strain Antiqua): aroC, Chorismate synthase (Q1C664; by sequence model)
- Yersinia pestis bv. Antiqua (strain Nepal516): aroC, Chorismate synthase (Q1CHK6; by sequence model)
- Yersinia pseudotuberculosis serotype I (strain IP32953): aroC, Chorismate synthase (Q668V5; by sequence model)
- Yersinia pseudotuberculosis serotype IB (strain PB1/+): aroC, Chorismate synthase (B2K8I9; by sequence model)
- Yersinia pseudotuberculosis serotype O:1b (strain IP 31758): aroC, Chorismate synthase (A7FGK6; by sequence model)
- Yersinia pseudotuberculosis serotype O:3 (strain YPIII): aroC, Chorismate synthase (B1JGG7; by sequence model)
- Zinderia insecticola (strain CARI): aroC, Chorismate synthase (E0TIQ1; by sequence model)
- Zymomonas mobilis subsp. mobilis (strain ATCC 31821 / ZM4 / CP4): aroC, Chorismate synthase (Q5NLU3; by sequence model)

Literature: PMID:10956653, PMID:4146266, PMID:4289188, PMID:11034781, PMID:8703965, PMID:4155270
